paxip1 (PAX interacting protein 1 L homeolog)
Xenopus laevis, UbiBrowser, known E3 ligase substrates

E3 family: Other

Substrates (1):
- pcna.S (proliferating cell nuclear antigen S homeolog): PMID 22199232
